Pathway figure: Urokinase Receptor uPAR Downregulation in Neuroblastoma Leads to Dormancy, Chemoresistance and Metastasis
Paper: Urokinase Receptor uPAR Downregulation in Neuroblastoma Leads to Dormancy, Chemoresistance and Metastasis. Anna A. Shmakova, et al. Cancers (Basel). 2022 Feb;14(4):994. PMC8870350, F6
Candidate Homo sapiens genes, from OCR of the figure and alias matching: AIMP2, PLAU, PRAP1, PLAUR, EPHB2, MAPK1, MAPK3, ITGA1, ITGA10, ITGA11, ITGA2, ITGA2B, ITGA3, ITGA4, ITGA5, ITGA6, ITGA7, ITGA8, ITGA9, ITGAD, ITGAE, ITGAL, ITGAM, ITGAV, ITGAX, ITGB1, ITGB2, ITGB3, ITGB4, ITGB5, ITGB6, ITGB7, ITGB8, ITGBL1, TP53, TP63, TP73, ANGPT1, ANGPT2, ANGPT4, AREG, BDNF, CSF1, EFNA1, EFNA2, EFNA3, EFNA4, EFNA5, EGF, EREG, FGF1, FGF10, FGF16, FGF17, FGF18, FGF19, FGF2, FGF20, FGF21, FGF22, FGF23, FGF3, FGF4, FGF5, FGF6, FGF7, FGF8, FGF9, FLT3LG, HGF, IGF1, IGF2, INS, KITLG, NGF, NTF3, NTF4, PDGFA, PDGFB, PDGFC, PDGFD, PGF, TGFA, VEGFA, VEGFB, VEGFC, VEGFD, CRK, MAPK14, GRAP2, AHSA1, POLDIP2, MAPK11, MAPK12, MAPK13, CDKN1A, TCEAL1, NSG1, H3P16, CASP1, CASP2, CASP4, CASP5, CASP6, CASP8, CASP9, CASP10, CASP12, CASP14, CASP3, CASP7

Caption: Putative mechanism of uPAR-mediated cell status regulation in neuroblastoma. Signalosome assembly comprising uPAR, integrins, growth factor receptors and their ligands on the plasma membrane can activate ERK signaling and inhibition of p38 pathway, which promotes cellular proliferation. In uPAR-expressing cells, DNA damage (e.g., by chemotherapeutic drugs) initiates p53 signaling, activates apoptosis overall making these cells susceptible to chemotherapeutic drugs. uPAR downregulation reverses the ERK/p38 ratio, triggering the activation of p38 signaling and resulting in reduced cellular proliferation and cell dormancy. uPAR-deficient dormant cells can evade the growth inhibitory and apoptotic stimuli. p53-mediated DNA damage response is diminished in these cells rendering their drug chemoresistance properties. uPAR-deficient cells are more prone to migration and dissemination. ECM, extracellular matrix; uPA, urokinase; uPAR, urokinase receptors.
